Proposed model illustrating how EV-D68 exploits both CME and macropinocytosis for cellular entry
EV-D68 exploits clathrin-mediated endocytosis and compensatory macropinocytosis for cellular entry. Chia-Yi Lin, et al. J Virol. 2026 May;100(5). PMC13185571, F8

Proposed model illustrating how EV-D68 exploits both CME and macropinocytosis for cellular entry. Individual EV-D68 particles enter cells via CME following receptor attachment, whereas membrane-associated EV-D68 fails to utilize this pathway. Short-term inhibition of CME using chemical inhibitors does not trigger compensatory cellular responses; however, prolonged inhibition—achieved by overexpression of dominant-negative Eps15 or siRNA-mediated knockdown—leads to enhanced macropinocytosis, thereby facilitating EV-D68 entry
